# Sodium-coupled monocarboxylate transporter 2 (gene SLC5A12, UniProt Q1EHB4, HMDBP06837, locus 11p14.2); also called Electroneutral sodium monocarboxylate cotransporter, Low-affinity sodium-lactate cotransporter, Solute carrier family 5 member 12

Organism: Homo sapiens
Location: Multi-pass membrane protein; Apical cell membrane
General function: Involved in transporter activity
Specific function: Acts as an electroneutral and low-affinity sodium (Na(+))-dependent sodium-coupled solute transporter. Catalyzes the transport across the plasma membrane of many monocarboxylates such as lactate, pyruvate, nicotinate, propionate, butyrate and beta-D- hydroxybutyrate. May be responsible for the first step of reabsorption of monocarboxylates from the lumen of the proximal tubule of the kidney and the small intestine. May play also a role in monocarboxylates transport in the retina. Mediates electroneutral uptake of lactate, with a stoichiometry of 2 Na(+) for each lactate
Domains: SSF (PF00474)

## Associated metabolites
Sodium

## Gene Ontology
Component: cell part; membrane
Function: transporter activity
Process: transmembrane transport; transport; establishment of localization

## References
PMID 15489334, PMID 16554811, PMID 17692818